Dual-specificity tyrosine-regulated kinase 1B expression and activity
Minibrain-related kinase/dual-specificity tyrosine-regulated kinase 1B implication in stem/cancer stem cells biology. Nikolaos Kokkorakis, et al. World J Stem Cells. 2020 Dec 26;12(12):1553-1575. PMC7789127, F1

Regulation of dual-specificity tyrosine-regulated kinase 1B expression and activity. Dual-specificity tyrosine-regulated kinase 1B (DYRK1B) expression and activity is regulated at transcriptional, translational and post-translational level. Rho GTPases (RhoA, Cdc42 and Rac1) promote transcriptional up-regulation of DYRK1B, while serum mitogens down-regulate DYRK1B through RAS/RAF/MEK/extracellular signal-regulated kinases (ERK) signaling pathway. Under stress conditions, MKK3 activates DYRK1B and p38, while DYRK1B is physically sequestered and inhibited by p38. In cancer, DYRK1B is involved in a complex crosstalk with hedgehog (HH). Oncogenic mutant RAS (KRAS) initiates the non-canonical HH pathway through the activation of DYRK1B, via an unknown mechanism, employing several RAS effectors, such as: RAF/MEK/ERK, PI3K/AKT and RLF/RAL. DYRK1B enhances non-canonical HH signaling by promoting PI3K/mTOR/AKT signaling. Conversely, activated AKT directly inhibits expression of DYRK1B. In metabolic syndrome, which is accompanied by diabetes, DYRK1B is implicated in glucose homeostasis, promoting the expression of the key gluconeogenic enzyme glucose-6-phosphatase (G6pase), through inhibition of the RAS–RAF–MEK pathway. Dashed lines represent indirect mechanisms and yellow stars represent phosphorylations. ERK: Extracellular signal-regulated kinases.

Automatic matches of the figure's words to Homo sapiens gene names (unchecked): KRAS, RHO, MTOR, RLF, DYRK1B
